Organism: Homo sapiens
Source: DisGeNet, disease

Members (2):
1. FLNB, MYH3

Category: SPONDYLOCARPOTARSAL SYNOSTOSIS SYNDROME